Reaction: phosphatidylethanolamine didodecanoyl [side 1] + H(+) [side 2] + ADP [side 2] + phosphate [side 2] = phosphatidylethanolamine didodecanoyl [side 2] + ATP [side 2] + H2O [side 2]
Mass and charge balanced. Transport between compartments.
Compounds:
- phosphatidylethanolamine didodecanoyl (MNXM162980; seedM:cpd15528)
- H(+) (MNXM1; mnx:PROTON), H, charge 1, SMILES [H+]
- ADP (MNXM40333; chebi:456216), C10H12N5O10P2, charge -3, SMILES NC1=NC=NC2=C1N=CN2[C@@H]1O[C@H](COP(=O)([O-])OP(=O)([O-])[O-])[C@@H](O)[C@H]1O
- phosphate (MNXM9; chebi:43474), HO4P, charge -2, SMILES [H]OP(=O)([O-])[O-]
- ATP (MNXM3; chebi:30616), C10H12N5O13P3, charge -4, SMILES NC1=NC=NC2=C1N=CN2[C@@H]1O[C@H](COP(=O)([O-])OP(=O)([O-])OP(=O)([O-])[O-])[C@@H](O)[C@H]1O
- H2O (WATER; mnx:WATER), H2O, charge 0, SMILES [H]O[H]

The same reaction in each source database:
- ModelSEED: H2O [inside] + ATP [inside] + phosphatidylethanolamine didodecanoyl [inside] = ADP [inside] + Phosphate [inside] + H+ [inside] + phosphatidylethanolamine didodecanoyl [outside]

Names: phosphatidylethanolamine transport via ABC system (n-C12:0, periplasm); PE120abcpp; phosphatidylethanolamine transport via ABC system (n-C12:0)

Source identifiers: ModelSEED rxn09073
MetaNetX MNXR135918
